Relations of Homo sapiens OR2A2 in Comparative Toxicogenomics Database, through Pathway Commons
This database curates links between chemicals and genes. Its gene-to-gene pairs are inferred by rule, often only because both genes are linked to the same chemical, so the cited papers may not show a direct effect.

OR2A2 is affected by CGP 52608 [PMID 28238834]; Resveratrol [PMID 23557933]; benzo[a]pyrene [PMID 27901495]; propanal [PMID 26079696]; valproic acid [PMID 29154799].
OR2A2 is in a complex with RORA.